Candidate Homo sapiens genes, from OCR of the figure and alias matching: CRH, POMC, HPSE, GCG, GLP1R, EHMT1, ZGLP1

Caption: The gut-brain axis is a bidirectional communication network linking the central nervous system (CNS) and gastrointestinal tract via neural, endocrine, immune, and metabolic pathways. The vagus nerve mediates direct signaling through afferent (gut-to-brain) and efferent (brain-to-gut) fibers, while stress activates the hypothalamic-pituitary-adrenal (HPA) axis, triggering cortisol release that disrupts gut motility, barrier function, and immunity. Gut microbiota influence the gut-brain axis by producing short-chain fatty acids (SCFAs), neurotransmitters (e.g., serotonin, dopamine and GABA), and hormones like glucagon-like peptide-1 (GLP-1), which regulate neuro-inflammation, metabolism, and mood. Immune-derived cytokines from the gut can cross the blood-brain barrier, modulating neuro-inflammatory processes and cognition. This interplay integrates gut physiology with brain function, impacting stress responses, appetite, and mental health
Paper: Microbiome dysbiosis in SARS-CoV-2 infection: implication for pathophysiology and management strategies of COVID-19. Shukur Wasman Smail, et al. Front Cell Infect Microbiol. 2025;15(NA). PMC12052750, F5
Pathway figure: Gut-brain axis is a bidirectional communication network linking the central nervous system (CNS) and gastrointestinal tract via neural, endocrine, immune, and metabolic pathways
